Identification of the GDP-L-Galactose Phosphorylase Gene as a Candidate for the Regulation of Ascorbic Acid Content in Fruits of Capsicum annuum L.
Identification of the GDP-L-Galactose Phosphorylase Gene as a Candidate for the Regulation of Ascorbic Acid Content in Fruits of Capsicum annuum L. Yixin Wang, et al. Int J Mol Sci. 2023 Apr;24(8):7529. PMC10145300, F6

AsA biosynthetic pathway DEGs in Z5 and Z6 transcriptomes. A heat map was generated from the log2 fold change calculated from transcriptome. Each line represents a gene. The arrow direction indicates the conversion of metabolite into another. The change of color from red to gray to blue represents the log2 value from large to small. The first, second, and third columns represent log2FC(Z6/Z5) on days 10, 50, and 80. The enzymes involved in AsA biosynthesis are: GDP-mannose pyrophosphorylase (GMP), GDP-mannose-3′,5′-epimerase (GME), GDP-L-galactose phosphorylase (GGP), L-galactose-1-phosphate phosphatase (GPP), L-galactono-1,4-lactone dehydrogenase (GalLDH), L-gulonolactone oxidase (GulLO), L-myo-inositol 1-phosphate synthase (IPS), myo-inositol oxygenase (MIOX), pectin methylesterase (PME), D-galacturonic acid reductase (GalUR), and aldonolactonase (Alase).

Automatic matches of the figure's words to Homo sapiens gene names (unchecked): CSTB, ALAS2, NT5C2, SLC27A4, ISYNA1, MIOX
